INfkB COMPLEX (INfkB COMPLEX (inhibitory state))
Signalling relations curated in SPIKE. Organism: Homo sapiens.
Cytoplaxsmatic, befoe stress signal

Complex with members: NFKBIA, NFKB1, RELA
Upstream: SIRT1 inhibits (-) INfkB COMPLEX by deacetylation, acting on NFKBIA [Salminen 2009, PMID 19408108] [Yeung 2004, PMID 15152190]